Compound: 2-(alpha-D-Glucosyl)-sn-glycerol 3-phosphate
KEGG compound C10517

Properties
- Formula: C9H19O11P
- Exact mass: 334.0665
- Mol weight: 334.21

Reactions
- ADP-glucose + sn-Glycerol 3-phosphate <=> 2-(alpha-D-Glucosyl)-sn-glycerol 3-phosphate + ADP (R05328, EC 2.4.1.213)
- 2-(alpha-D-Glucosyl)-sn-glycerol 3-phosphate + H2O <=> 2-O-(alpha-D-Glucopyranosyl)glycerol + Orthophosphate (R05791, EC 3.1.3.69)

Cross-references
- PubChem: 12700
- ChEBI: 16720
- J-GLOBAL: J2.773.268B
